Amhr2 (MGI:MGI:105062)
Organism: Mus musculus
Type: Gene Ontology causal activity model

Annotated activities:
- Amhr2 has anti-Mullerian hormone receptor activity; input Q5EC55 [direct assay: PMID 23624077]
- R4JNM3 acts causally upstream of or within negative regulation of anti-Mullerian hormone signaling pathway [direct assay: PMID 23624077]
- Amhr2 acts causally upstream of or within anti-Mullerian hormone receptor signaling pathway [direct assay: PMID 23624077]
- R4JKA2 acts causally upstream of or within negative regulation of anti-Mullerian hormone signaling pathway [direct assay: PMID 23624077]
- Amhr2 acts causally upstream of or within sex differentiation [mutant phenotype: PMID 8895659]
- Amhr2 acts causally upstream of or within transforming growth factor beta receptor signaling pathway [sequence orthology: GO_REF:0000008]
- Amhr2 has transforming growth factor beta receptor activity [author statement supported by traceable reference: PMID 8895659]
- Amhr2 has transforming growth factor beta receptor activity, type II [sequence orthology: GO_REF:0000008]
Other statements:
- Amhr2 (located in plasma membrane) [author statement supported by traceable reference: PMID 8895659]